# Exemestane (JAN/USP/INN)
KEGG drug D00963
Also called: Aromasin (TN)

## Properties
- Formula: C20H24O2
- Exact mass: 296.1776
- Mol weight: 296.4034

## Efficacy
- Antineoplastic, Estrogen biosynthesis inhibitor

## Diseases
- Breast cancer, postmenopausal (ER-positive)

## Targets
- CYP19A1 (ARO)

## Pathways of the targets
- Steroid hormone biosynthesis (hsa00140)

## Metabolism
- Enzyme: CYP3A4

## Interactions
- Genomic biomarker: ESR positive, PGR positive
- Drug interaction

## Class
- Antineoplastic
- DG01596  Aromatase inhibitor
- Metabolizing enzyme substrate
- DG01633  CYP3A/CYP3A4 substrate
- DG02913  CYP3A4 substrate

## Classification
- Anatomical Therapeutic Chemical (ATC) classification > L ANTINEOPLASTIC AND IMMUNOMODULATING AGENTS > L02 ENDOCRINE THERAPY > L02B HORMONE ANTAGONISTS AND RELATED AGENTS > L02BG Aromatase inhibitors > L02BG06 Exemestane
- USP drug classification > Antineoplastics > Aromatase Inhibitors > Exemestane
- Therapeutic category of drugs in Japan > 4  Agents affecting cellular function > 42  Antineoplastics > 429  Miscellaneous > 4291  Other Antitumors
- Drug groups > Antineoplastic > DG01596  Aromatase inhibitor
- Drug groups > Metabolizing enzyme substrate > DG01633  CYP3A/CYP3A4 substrate > DG02913  CYP3A4 substrate
- Drug classes > Antineoplastic > DG01596  Aromatase inhibitor
- Target-based classification of drugs > Enzymes > Oxidoreductases (EC1) > Cytochrome P450 > CYP19A1 (ARO)
- New drug approvals in the USA [br08319.html] > New molecular entities and new therapeutic biological products
- New drug approvals in Japan [br08318.html] > Drugs with new active ingredients
- New drug approvals in the USA, Europe and Japan [br08328.html] > Approval dates by FDA, EMA and PMDA
- Drug metabolizing enzymes and transporters [br08309.html] > Drug metabolizing enzymes
- Pharmacogenomic biomarkers [br08341.html] > Somatic variations in targeted cancer therapies

## Comment
- Aromatase inhibitor
- Same as: C08162
- Therapeutic category: 4291
- ATC code: L02BG06
- Product: D00963<JP/US>

## Cross-references
- CAS: 107868-30-4
- PubChem: 7848026
- ChEBI: 4953
- PDB-CCD: EXM[PDBj]
- LigandBox: D00963
- NIKKAJI: J367.471A
